Organism: Listeria welshimeri serovar 6b (strain ATCC 35897 / DSM 20650 / CCUG 15529 / CIP 8149 / NCTC 11857 / SLCC 5334 / V8)

Sub-pathway: 5-amino-1-(5-phospho-D-ribosyl)imidazole from N(2)-formyl-N(1)-(5-phospho-D-ribosyl)glycinamide
Step 1 of 2: Phosphoribosylformylglycinamidine synthase subunit PurL, gene purL (lwe1787), UniProt A0AJM3, EC 6.3.5.3
  N(2)-formyl-N(1)-(5-phospho-beta-D-ribosyl)glycinamide + L-glutamine + ATP + H2O = 2-formamido-N(1)-(5-O-phospho-beta-D-ribosyl)acetamidine + L-glutamate + ADP + phosphate + H(+) [RHEA:17129]
  Location: Cytoplasm
  Evidence for the pathway: by sequence model
Step 1 of 2: Phosphoribosylformylglycinamidine synthase subunit PurQ, gene purQ (lwe1788), UniProt A0AJM4, EC 6.3.5.3, 3.5.1.2
  N(2)-formyl-N(1)-(5-phospho-beta-D-ribosyl)glycinamide + L-glutamine + ATP + H2O = 2-formamido-N(1)-(5-O-phospho-beta-D-ribosyl)acetamidine + L-glutamate + ADP + phosphate + H(+) [RHEA:17129]
  L-glutamine + H2O = L-glutamate + NH4(+) [RHEA:15889]
  Location: Cytoplasm
  Function: Part of the phosphoribosylformylglycinamidine synthase complex involved in the purines biosynthetic pathway. Catalyzes the ATP-dependent conversion of formylglycinamide ribonucleotide (FGAR) and glutamine to yield formylglycinamidine ribonucleotide (FGAM) and glutamate. The FGAM synthase complex is composed of three subunits. PurQ produces an ammonia molecule by converting glutamine to glutamate. PurL transfers the ammonia molecule to FGAR to form FGAM in an ATP-dependent manner. PurS interacts with PurQ and PurL and is thought to assist in the transfer of the ammonia molecule from PurQ to PurL.
  Evidence for the pathway: by sequence model
Step 2 of 2: Phosphoribosylformylglycinamidine cyclo-ligase, gene purM (lwe1785), UniProt A0AJM1, EC 6.3.3.1
  2-formamido-N(1)-(5-O-phospho-beta-D-ribosyl)acetamidine + ATP = 5-amino-1-(5-phospho-beta-D-ribosyl)imidazole + ADP + phosphate + H(+) [RHEA:23032]
  Location: Cytoplasm
  Evidence for the pathway: by sequence model

Sub-pathway: 5-amino-1-(5-phospho-D-ribosyl)imidazole-4-carboxamide from 5-amino-1-(5-phospho-D-ribosyl)imidazole-4-carboxylate
Step 1 of 2: Phosphoribosylaminoimidazole-succinocarboxamide synthase, gene purC (lwe1790), UniProt A0AJM6, EC 6.3.2.6
  5-amino-1-(5-phospho-D-ribosyl)imidazole-4-carboxylate + L-aspartate + ATP = (2S)-2-[5-amino-1-(5-phospho-beta-D-ribosyl)imidazole-4-carboxamido]succinate + ADP + phosphate + 2 H(+) [RHEA:22628]
  Evidence for the pathway: by sequence model

Sub-pathway: 5-formamido-1-(5-phospho-D-ribosyl)imidazole-4-carboxamide from 5-amino-1-(5-phospho-D-ribosyl)imidazole-4-carboxamide (10-formyl THF route)
Step 1 of 1: Bifunctional purine biosynthesis protein PurH, gene purH (lwe1783), UniProt A0AJL9, EC 2.1.2.3, 3.5.4.10
  (6R)-10-formyltetrahydrofolate + 5-amino-1-(5-phospho-beta-D-ribosyl)imidazole-4-carboxamide = 5-formamido-1-(5-phospho-D-ribosyl)imidazole-4-carboxamide + (6S)-5,6,7,8-tetrahydrofolate [RHEA:22192]
  IMP + H2O = 5-formamido-1-(5-phospho-D-ribosyl)imidazole-4-carboxamide [RHEA:18445]
  Evidence for the pathway: by sequence model

Sub-pathway: IMP from 5-formamido-1-(5-phospho-D-ribosyl)imidazole-4-carboxamide
Step 1 of 1: Bifunctional purine biosynthesis protein PurH, gene purH (lwe1783), UniProt A0AJL9, EC 2.1.2.3, 3.5.4.10
  (6R)-10-formyltetrahydrofolate + 5-amino-1-(5-phospho-beta-D-ribosyl)imidazole-4-carboxamide = 5-formamido-1-(5-phospho-D-ribosyl)imidazole-4-carboxamide + (6S)-5,6,7,8-tetrahydrofolate [RHEA:22192]
  IMP + H2O = 5-formamido-1-(5-phospho-D-ribosyl)imidazole-4-carboxamide [RHEA:18445]
  Evidence for the pathway: by sequence model

Pathway: IMP biosynthesis via de novo pathway (purine metabolism) in Listeria welshimeri serovar 6b (strain ATCC 35897 / DSM 20650 / CCUG 15529 / CIP 8149 / NCTC 11857 / SLCC 5334 / V8).
